2-exo-Hydroxy-1,8-cineole
KEGG compound C20326

Properties
Formula: C10H18O2
Exact mass: 170.1307
Mol weight: 170.25

Reactions
1,8-Cineole + [Reduced NADPH---hemoprotein reductase] + Oxygen <=> 2-exo-Hydroxy-1,8-cineole + [Oxidized NADPH---hemoprotein reductase] + H2O (R10076, EC 1.14.14.56, 1.14.13.157)

Classification
Lipids > PR  Prenol lipids > PR01 Isoprenoids > PR0102 C10 isoprenoids (monoterpenes) > PR010209 Menthane monoterpenoids

Cross-references
PubChem: 163312064
